ARHGAP8 (Homo sapiens): relations recorded in Comparative Toxicogenomics Database
Gene-to-gene relations here were derived automatically, often by joining two papers through a shared chemical. They need not mean that one gene acts on the other.

ARHGAP8 has its expression controlled by TGFB1 [PMID 30165855].
ARHGAP8 is affected by 17beta-estradiol [PMID 30165855]; Arsenic [PMID 25304211]; BKM120 [PMID 36139627]; Delta(9)-tetrahydrocannabinol [PMID 29691375]; FR900359 [PMID 37730182]; Vitamin E [PMID 19244175]; aflatoxin B1 [PMID 28458013]; antimycin A [PMID 33512557]; aristolochic acid A [PMID 33212167]; azoxystrobin [PMID 33512557]; benzo[a]pyrene [PMID 27901495]; bisphenol A [PMID 32145629, 34850234, 36232920]; cisplatin [PMID 27392435]; cobalt dichloride [PMID 19376846]; deguelin [PMID 33512557]; paracetamol [PMID 29067470]; pyrimidifen [PMID 33512557]; rotenone [PMID 28374803, 29955902]; sodium arsenite [PMID 28589171]; sotorasib [PMID 36139627]; tamibarotene [PMID 17229644]; tebufenpyrad [PMID 33512557]; thifluzamide [PMID 33512557]; trametinib [PMID 36139627]; trichostatin A [PMID 24935251].
ARHGAP8 is affected by valproic acid [PMID 21427059, 28001369].